A drug

## Properties
  Formula: C24H28N2O3. C2H4O2
  Exact mass: 452.2311
  Mol weight: 452.5427

## Efficacy
  Bronchodilator, beta2-Adrenergic receptor agonist

## Targets
  ADRB2

## Pathways of the targets
  Calcium signaling pathway (hsa04020)
  cAMP signaling pathway (hsa04024)
  Neuroactive ligand-receptor interaction (hsa04080)

## Metabolism
  Enzyme: CYP3A4
  Transporter: ABCB1

## Interactions
  Drug interaction

## Class
  Cardiovascular agent
  DG01456  Adrenergic receptor agonist
  DG01455  beta-Adrenergic receptor agonist
  DG01452  beta2-Adrenergic receptor agonist
  Metabolizing enzyme substrate
  DG01633  CYP3A/CYP3A4 substrate
  DG02913  CYP3A4 substrate
  Transporter substrate
  DG01665  ABCB1 substrate

Name of this drug: Indacaterol acetate (JAN)
KEGG drug D11009

## Classification
  Anatomical Therapeutic Chemical (ATC) classification > R RESPIRATORY SYSTEM > R03 DRUGS FOR OBSTRUCTIVE AIRWAY DISEASES > R03A ADRENERGICS, INHALANTS > R03AC Selective beta-2-adrenoreceptor agonists > R03AC18 Indacaterol
  Drug groups > Cardiovascular agent > DG01456  Adrenergic receptor agonist > DG01455  beta-Adrenergic receptor agonist > DG01452  beta2-Adrenergic receptor agonist > DG01057  Indacaterol
  Drug groups > Metabolizing enzyme substrate > DG01633  CYP3A/CYP3A4 substrate > DG02913  CYP3A4 substrate > DG01057  Indacaterol
  Drug groups > Transporter substrate > DG01665  ABCB1 substrate > DG01057  Indacaterol
  Target-based classification of drugs > G Protein-coupled receptors > Rhodopsin family > Adrenaline > ADRB2
  Drug metabolizing enzymes and transporters [br08309.html] > Drug metabolizing enzymes
  Drug metabolizing enzymes and transporters [br08309.html] > Drug transporters

## Comment
  Phenethylamine derivative
  ATC code: R03AC18
  Chemical structure group: DG01057
  Product (DG01057): D09319<JP>
  Product (mixture): D11861<JP> D11862<JP>

## Cross-references
  CAS: 1000160-96-2
  PubChem: 346930787
